An enzyme

Reaction:
* Cl- + H2O2 + H+ = HClO + H2O

Reactions in KEGG:
* Isoniazid + Hydrogen peroxide <=> Isonicotinoyl radical + Diimine + 2 H2O (R11906)
* Cl- + Hydrogen peroxide + H+ <=> Hypochlorous acid + H2O (R09564)

Substrates:
* Cl-; H2O2; H+

Products:
* HClO; H2O

Pathways:
* Drug metabolism - other enzymes (map00983)

The enzyme described above: myeloperoxidase
EC 1.11.2.2
Class: Oxidoreductases > Acting on a peroxide as acceptor > Peroxygenases
Systematic name: chloride:hydrogen-peroxide oxidoreductase (hypochlorite-forming)
Also called: MPO; verdoperoxidase

Comment:
* Contains calcium and covalently bound heme (proximal ligand histidine). It is present in phagosomes of neutrophils and monocytes, where the hypochlorite produced is strongly bactericidal. It differs from EC 1.11.1.10 chloride peroxidase in its preference for formation of hypochlorite over the chlorination of organic substrates under physiological conditions (pH 5-8). Hypochlorite in turn forms a number of antimicrobial products (Cl2, chloramines, hydroxyl radical, singlet oxygen). MPO also oxidizes bromide, iodide and thiocyanate. In the absence of halides, it oxidizes phenols and has a moderate peroxygenase activity toward styrene.

Orthologs:
* myeloperoxidase (MPO, K10789): human MPO

History:
* EC 1.11.2.2 created 2011

References:
* Agner K. Myeloperoxidase. Adv Enzymol 3:137-148 (1943)
* Harrison JE and Schultz J. Studies on the chlorinating activity of myeloperoxidase. J Biol Chem 251:1371-4 (1976) PMID:176150
* Furtmuller PG et al. Reaction of myeloperoxidase compound I with chloride, bromide, iodide, and thiocyanate. Biochemistry 37:17923-30 (1998) PMID:9922160
* Tuynman A et al. Enantioselective epoxidation and carbon-carbon bond cleavage catalyzed by Coprinus cinereus peroxidase and myeloperoxidase. J Biol Chem 275:3025-30 (2000) PMID:10652281
* Klebanoff SJ. Myeloperoxidase: friend and foe. J Leukoc Biol 77:598-625 (2005) PMID:15689384
* Fiedler TJ et al. X-ray crystal structure and characterization of halide-binding sites of human myeloperoxidase at 1.8 A resolution. J Biol Chem 275:11964-71 (2000) PMID:10766826
* Gaut JP et al. Neutrophils employ the myeloperoxidase system to generate antimicrobial brominating and chlorinating oxidants during sepsis. Proc Natl Acad Sci U S A 98:11961-6 (2001) PMID:11593004
